# Pronethalol
KEGG compound C11707
Also called: Pronetalol

## Properties
- Formula: C15H19NO
- Exact mass: 229.1467
- Mol weight: 229.3175

## Cross-references
- CAS: 54-80-8
- PubChem: 13872
- ChEBI: 8463
- NIKKAJI: J793E
